A KEGG module

Required orthologs, block by block:
Step 1: complex of K02802 (K02802) + N-acetylglucosamine PTS system EIIB component (nagEb, K02803) + N-acetylglucosamine PTS system EIICBA or EIICB component (nagE, K02804) Genes: E. coli nagE.

Logical definition:
K02802+K02803+K02804

The module described above: PTS system, N-acetylglucosamine-specific II component
KEGG module M00267
Type: Structural complex Pathway ko00520 ko02060 Brite ko02000 Reference module
This entry has been withdrawn from the current release.
